L-amino-acid oxidase (gene IL4I1, UniProt Q96RQ9, HMDBP08281, locus 19q13.3-q13.4); also called IL4-induced protein 1, Interleukin-4-induced protein 1, LAAO, LAO, Protein Fig-1, hFIG1

Organism: Homo sapiens
EC: 1.4.3.2, 1.4.3.25
Location: Isoform 2:Lysosome
General function: Involved in oxidoreductase activity
Specific function: Lysosomal L-amino-acid oxidase with highest specific activity with phenylalanine. May play a role in lysosomal antigen processing and presentation (By similarity).
Domains: Amino_oxidase (PF01593)

Reactions
An L-amino acid + Water + Oxygen = a 2-oxo acid + Ammonia + Hydrogen peroxide (experimental data)
reaction R00357 (experimental data)
reaction R00648 (experimental data)
reaction R00677 (experimental data)
reaction R00689 (experimental data)
reaction R00729 (experimental data)
reaction R02197 (experimental data)

Pathways
Alanine, aspartate and glutamate metabolism (map00250); Aspartate Metabolism (SMP00067); Canavan Disease (SMP00175); Cystathionine Beta-Synthase Deficiency (SMP00177); Cysteine and methionine metabolism (map00270); Glycine N-methyltransferase Deficiency (SMP00222); Homocystinuria-megaloblastic anemia due to defect in cobalamin metabolism, cblG complementation type (SMP00570); Hypermethioninemia (SMP00341); Hypoacetylaspartia (SMP00192); Methionine Adenosyltransferase Deficiency (SMP00221); Methionine Metabolism (SMP00033); Methylenetetrahydrofolate Reductase Deficiency (MTHFRD) (SMP00340); Phenylalanine and Tyrosine Metabolism (SMP00008); Phenylalanine metabolism (map00360); Phenylalanine, tyrosine and tryptophan biosynthesis (map00400); Phenylketonuria (SMP00206); S-Adenosylhomocysteine (SAH) Hydrolase Deficiency (SMP00214); Tryptophan metabolism (map00380); Tyrosine metabolism (map00350); Tyrosinemia Type 2 (or Richner-Hanhart syndrome) (SMP00369); Tyrosinemia Type 3 (TYRO3) (SMP00370); Valine, leucine and isoleucine degradation (map00280)

Associated metabolites
FAD; Citric acid (PMID 17139284, 17016423, 10592235); Water; Oxygen; Ammonia; Hydrogen peroxide; L-Aspartic acid; Oxalacetic acid; L-Methionine; 2-Oxo-4-methylthiobutanoic acid; L-Tryptophan; Indolepyruvate; L-Phenylalanine; Phenylpyruvic acid; L-Tyrosine; 4-Hydroxyphenylpyruvic acid; L-Isoleucine; 3-Methyl-2-oxovaleric acid

Gene Ontology
Biological process: aromatic amino acid family metabolic process
Cellular component: nuclear membrane; lysosome; extracellular region
Function: catalytic activity; oxidoreductase activity
Molecular function: L-amino-acid oxidase activity
Process: oxidation reduction; metabolic process

References
PMID 19159218, PMID 15489334, PMID 12975309, PMID 15340161, PMID 12031486, PMID 16029492